Reaction: Malonyl-[acyl-carrier protein] + Anthraniloyl-CoA <-> Coenzyme A + CO2 + (2-Aminobenzoyl)acetyl-[acyl-carrier protein] (SABIO-RK)

Pseudomonas aeruginosa: anthraniloyl-CoA anthraniloyltransferase (EC 2.3.1.262), pqsD (P20582). Source: PqsD is responsible for the synthesis of 2,4-dihydroxyquinoline, an extracellular metabolite produced by Pseudomonas aeruginosa (PMID 18728009).
  Malonyl-[acyl-carrier protein] + Anthraniloyl-CoA => Coenzyme A + (2-Aminobenzoyl)acetyl-[acyl-carrier protein] + CO2; rate law Michaelis-Menten; recombinant; pH 7.5, 37 °C; Km(Malonyl-[acyl-carrier protein]) 1.8e-05 ± 2e-06 M, concentration(Malonyl-[acyl-carrier protein]) 0 to 0.0001 M, concentration(Anthraniloyl-CoA) 8.2e-05 M